Reaction: D-maltose (MNXM1106000) + amylose(n-2) (MNXM16031) = amylose(n) (MNXM8295) + H2O (WATER)
Not balanced or not checked.

The same reaction in each source database:
- ModelSEED: H2O + amylose(n) = Maltose + amylose(n-2)

Names: rbs_154

Source identifiers: ModelSEED rxn11060
MetaNetX MNXR136453
